Network: Inactivation of condensin I
KEGG network element N01501, Homo sapiens
Type: Reference

## Definition
CK2 -| SMC4,NCAPD2,NCAPG,NCAPH

## Steps
1) CK2 (CSNK2A1, CSNK2A2) inhibits SMC4,NCAPD2,NCAPG,NCAPH.

## Genes
* CSNK2A1; casein kinase 2 alpha 1 (GeneID 1457)
* CSNK2A2; casein kinase 2 alpha 2 (GeneID 1459)
* SMC4; structural maintenance of chromosomes 4 (GeneID 10051)
* NCAPD2; non-SMC condensin I complex subunit D2 (GeneID 9918)
* NCAPG; non-SMC condensin I complex subunit G (GeneID 64151)
* NCAPH; non-SMC condensin I complex subunit H (GeneID 23397)

## Network maps
* Chromosome cohesion and segregation (nt06512)

## References
* Piazza I et al. Condensin: crafting the chromosome landscape. Chromosoma 122:175-90 (2013) doi:10.1007/s00412-013-0405-1
* Takemoto A et al. Negative regulation of condensin I by CK2-mediated phosphorylation. EMBO J 25:5339-48 (2006) doi:10.1038/sj.emboj.7601394
